A human signalling or metabolic network element (an asterisk marks a variant)

[Definition]
LAM -> ITGA6+ITGB4 -> (Adaptor,FAK,Src)

[Steps]
1. LAM (LAMC3, LAMB4, LAMA1, LAMA2, LAMA3, LAMA4, LAMA5, LAMB1, LAMB2, LAMB3, LAMC1, LAMC2) activates ITGA6+ITGB4.
2. ITGA6+ITGB4 activates (Adaptor,FAK,Src) ((((FLNA, FLNB), (TLN1, TLN2), (ACTN4, ACTN1), PXN, VCL, (FERMT1, FERMT2, FERMT3), (PARVA, PARVB, PARVG), (LIMS1, LIMS2)), PTK2, SRC)).

[Genes]
- LAMC3; laminin subunit gamma 3 (GeneID 10319)
- LAMB4; laminin subunit beta 4 (GeneID 22798)
- LAMA1; laminin subunit alpha 1 (GeneID 284217)
- LAMA2; laminin subunit alpha 2 (GeneID 3908)
- LAMA3; laminin subunit alpha 3 (GeneID 3909)
- LAMA4; laminin subunit alpha 4 (GeneID 3910)
- LAMA5; laminin subunit alpha 5 (GeneID 3911)
- LAMB1; laminin subunit beta 1 (GeneID 3912)
- LAMB2; laminin subunit beta 2 (GeneID 3913)
- LAMB3; laminin subunit beta 3 (GeneID 3914)
- LAMC1; laminin subunit gamma 1 (GeneID 3915)
- LAMC2; laminin subunit gamma 2 (GeneID 3918)
- ITGA6; integrin subunit alpha 6 (GeneID 3655)
- ITGB4; integrin subunit beta 4 (GeneID 3691)
- FLNA; filamin A (GeneID 2316)
- FLNB; filamin B (GeneID 2317)
- TLN1; talin 1 (GeneID 7094)
- TLN2; talin 2 (GeneID 83660)
- ACTN4; actinin alpha 4 (GeneID 81)
- ACTN1; actinin alpha 1 (GeneID 87)
- PXN; paxillin (GeneID 5829)
- VCL; vinculin (GeneID 7414)
- FERMT1; FERM domain containing kindlin 1 (GeneID 55612)
- FERMT2; FERM domain containing kindlin 2 (GeneID 10979)
- FERMT3; FERM domain containing kindlin 3 (GeneID 83706)
- PARVA; parvin alpha (GeneID 55742)
- PARVB; parvin beta (GeneID 29780)
- PARVG; parvin gamma (GeneID 64098)
- LIMS1; LIM zinc finger domain containing 1 (GeneID 3987)
- LIMS2; LIM zinc finger domain containing 2 (GeneID 55679)
- PTK2; protein tyrosine kinase 2 (GeneID 5747)
- SRC; SRC proto-oncogene, non-receptor tyrosine kinase (GeneID 6714)

This network is Integrin alpha6beta4 signaling.
KEGG network element N01992, Homo sapiens
Type: Reference

[Network maps]
- Integrin signaling (nt06548)

[Pathways]
- Integrin signaling (hsa04518)

[References]
- Goodman SL and Picard M. Integrins as therapeutic targets. Trends Pharmacol Sci 33:405-12 (2012) doi:10.1016/j.tips.2012.04.002
- Takada Y et al. The integrins. Genome Biol 8:215 (2007) doi:10.1186/gb-2007-8-5-215
- Pang X et al. Targeting integrin pathways: mechanisms and advances in therapy. Signal Transduct Target Ther 8:1 (2023) doi:10.1038/s41392-022-01259-6
